Text mining of the figure suggests these Homo sapiens genes: MAF, PRDX6, NLRP3, CASP1, HMGB1

Caption: Proposed Mechanism of Asbestos-Induced Mesothelial Inflammation and Oxidative/Nitrosative Cell Damage, and the Protective Effects of LGM2605. Crocidolite asbestos fibers generate harmful ROS/RNS that lead (directly and indirectly) to genotoxic mesothelial cell damage and inflammation through the activation of the NLRP3 inflammasome and NF-κB pathways. LGM2605 reduces mesothelial cell damage and genotoxic stress by (1) directly scavenging ROS and (2) activating the Nrf2-antioxidant response element (ARE) pathway and upregulating key antioxidant enzymes, such as HO-1 and NQO1. Arrow-headed lines indicate activation and bar-headed lines indicate inhibition. ARE, antioxidant response element; ASC, apoptosis-associated speck-like protein containing a C-terminal caspase recruitment domain; Cul3, cullin-3; GST, glutathione S-transferase; HMGB1, high mobility group box 1; HO-1, heme oxygenase-1; IκB, inhibitor of κB; IκK, IκB kinase; IL-1β, interleukin-1β; IL-18, interleukin-18; IL-6, interleukin-6; iNOS, inducible nitric oxide synthase; Keap1, kelch-like ECH-associated protein 1; LGM2605, synthetic SDG; NQO1, NADPH: quinone oxidoreductase-1; NF-κB, nuclear factor kappa-light-chain-enhancer of activated B cells; NF-κB-RE, NF-κB response element; NLRP3, nod-like receptor pyrin domain containing protein 3; NO, nitric oxide; Nrf2, nuclear factor (erythroid-derived 2)-like 2; ROS, reactive oxygen species; sMaf, small Maf (musculoaponeurotic fibrosarcoma); TNFα, tumor necrosis factor alpha; PRDX6, peroxiredoxin-6.
Paper: Synthetic Secoisolariciresinol Diglucoside (LGM2605) Prevents Asbestos-Induced Inflammation and Genotoxic Cell Damage in Human Mesothelial Cells. Ralph A. Pietrofesa, et al. Int J Mol Sci. 2022 Sep;23(17):10085. PMC9456329, F8
Pathway figure: Synthetic Secoisolariciresinol Diglucoside (LGM2605) Prevents Asbestos-Induced Inflammation and Genotoxic Cell Damage in Human Mesothelial Cells
